Targeting feed-forward signaling of TGFB/NOX4/DHFR/eNOS uncoupling/TGFB axis with anti-TGFB and folic acid attenuates formation of aortic aneurysms
Targeting feed-forward signaling of TGFβ/NOX4/DHFR/eNOS uncoupling/TGFβ axis with anti-TGFβ and folic acid attenuates formation of aortic aneurysms: Novel mechanisms and therapeutics. Kai Huang, et al. Redox Biol. 2021 Jan;38:101757. PMC7585948, F10

Targeting feed-forward signaling of TGFβ/NOX4/DHFR/eNOS uncoupling/TGFβ axis with anti-TGFβ and folic acid attenuates formation of aortic aneurysms. Our data for the first time establish a novel feed-forward mechanism of TGFβ/NOX4/DHFR/eNOS uncoupling/TGFβ axis in the development of TAA in MFS mice, targeting of which with anti-TGFβ or FA diet (via DHFR/H4B/eNOS recoupling/NO pathway) abrogates aneurysm formation in MFS mice. Notably, FA diet downregulated TGFβ and NOX4 protein expression, further disrupting the feed-forward loop to attenuate aneurysm formation. Correction of fibrillin is additionally beneficial in preserving GTPCHI protein abundance to maintain eNOS coupling activity.

Automatic matches of the figure's words to Homo sapiens gene names (unchecked): TGFBR2, TGFBR1, DHFR, NOX4
